Organism: Arabidopsis thaliana
Source: AraCyc 15.0

Reactions in order:
1. phytate + H2O => D-myo-inositol (1,2,3,5,6) pentakisphosphate + phosphate (EC 3.1.3.26)
   no enzyme is linked to this step in the database
2. D-myo-inositol (1,2,3,5,6) pentakisphosphate + H2O => D-myo-inositol (1,2,3,6) tetrakisphosphate + phosphate
   no enzyme is linked to this step in the database
3. D-myo-inositol (1,2,3,6) tetrakisphosphate + H2O => D-myo-inositol (1,2,3) trisphosphate + phosphate
   no enzyme is linked to this step in the database
4. D-myo-inositol (1,2,3) trisphosphate + H2O => D-myo-inositol (1,2) bisphosphate + phosphate (EC 3.1.3.62)
   no enzyme is linked to this step in the database
5. D-myo-inositol (1,2,3,6) tetrakisphosphate + H2O => D-myo-inositol (1,2,6) trisphosphate + phosphate
   no enzyme is linked to this step in the database
   follows step 2
6. phytate + H2O => D-myo-inositol (1,2,4,5,6)-pentakisphosphate + phosphate (EC 3.1.3.8; location: periplasm (sensu Gram-negative Bacteria))
   enzyme: 3-phytase, encoded by AT1G09870.1; evidence: computational
7. D-myo-inositol (1,2,4,5,6)-pentakisphosphate + H2O => D-myo-inositol (1,2,5,6) tetrakisphosphate + phosphate
   no enzyme is linked to this step in the database
8. D-myo-inositol (1,2,3,5,6) pentakisphosphate + H2O => D-myo-inositol (1,2,5,6) tetrakisphosphate + phosphate
   no enzyme is linked to this step in the database
   follows step 1
9. D-myo-inositol (1,2,5,6) tetrakisphosphate + H2O => D-myo-inositol (1,2,6) trisphosphate + phosphate
   no enzyme is linked to this step in the database
   follows step 7
10. D-myo-inositol (1,2,6) trisphosphate + H2O => D-myo-inositol (1,2) bisphosphate + phosphate
   no enzyme is linked to this step in the database
   follows step 5
11. D-myo-inositol (1,2) bisphosphate + H2O => 1D-myo-inositol 1-monophosphate + phosphate (EC 3.1.3)
   no enzyme is linked to this step in the database
   follows step 4
12. H2O + 1D-myo-inositol 1-monophosphate => phosphate + myo-inositol (EC 3.1.3.25)
   enzyme: inositol monophosphatase, encoded by AT4G39120.2; evidence: computational
   enzyme: myo-inositol 1-phosphate monophosphatase, encoded by AT1G31190.1; evidence: experimental, PMID 19339506. Note: The recombinant enzyme was shown 10-fold less active with D-Ins 3-P, and 40-fold less active with L-Gal 1-P.
   enzyme: myo-inositol 1-phosphate monophosphatase, encoded by HISN7 (AT4G39120.1); located in chloroplast; evidence: experimental, PMID 19339506
   enzyme: myo-inositol 1-phosphate monophosphatase, encoded by VTC4 (AT3G02870.1); evidence: experimental, PMID 19339506
13. D-myo-inositol (1,2) bisphosphate + H2O => 1D-myo-inositol 2-monophosphate + phosphate (EC 3.1.3.62)
   no enzyme is linked to this step in the database
   follows step 4, 10
14. 1D-myo-inositol 2-monophosphate + H2O => myo-inositol + phosphate (EC 3.1.3.25)
   no enzyme is linked to this step in the database

Genes (4): AT1G09870, IMPL2, IMPL1, VTC4

This is the pathway phytate degradation I

Identifier: PWY-4702
Pathway class: Phytate Degradation
Evidence: experimental
References: PMID 10879469, 12405789

Summary:
General Information: Phytate (phytic acid) is the most abundant myo-inositol phosphate (hexakisphosphate) in plant cells. Phytate serves as a storage form of myo-inositol, phosphate and mineral nutrients for utilization during seed germination and seedling growth. It is deposited within single-membrane storage organelles referred to as protein bodies and is usually present as mixed complexes with minerals (K+, Mg2+, Ca2+, Fe2+, Zn2+) known as phytin [PMID 11590064, 8744268]. Up to 80% of the total seed phosphorus is stored in phytin [PMID 15700415]. Although phytate is found in large quantities in seeds, it is also present in other plant tissues and organs such as pollen, roots, tuber and turions (for review see [PMID 14568069]). The potential of phytate to form very stable complexes with mineral and proteins confers upon this molecule its notorious antinutritional properties. Humans and monogastric animals lack the hydrolytic phytases in their digestive tract. Therefore, the high concentrations of phytate in food grains and its ability to chelate mineral cations compromise mineral absorption. Undigested phytate in animal waste also contributes to eutrophication and environmental phosphorus pollution [PMID 11590064, 11906835]. The degradation of phytate is achieved by a group of enzymes called phytases which have been mostly studied in microorganisms and plants. Phytases belong to a special class of phosphomonoesterases and are capable of initiating the stepwise release of phosphate from phytate. Phytases are used to reduce the level of phosphate pollution in areas of intensive animal production. Addition of adequate amounts of microbial phytases in animal feed improves the utilization of phosphate from phytate, allowing for a reduction in inorganic phosphate supplementation in the diets for simple-stomached animals. As a result, the fecal phosphate excretion of these animals may be reduced by up to 50%. Finally, phytases can improve the nutritional value of plant-based foods (especially grains) by increasing the availability of the minerals chelated in phytin.

This Pathway in Plants: The degradation of phytate into myo-inositol phosphate intermediates and, finally, myo-inositol, is performed by phytases which catalyze the removal of all the phosphate residues of the phytate molecule in a sequential order. Each myo-inositol intermediate is released from the enzyme and may become a substrate for further hydrolysis [PMID 12405789]. To date two main types of phytases have been described: 3-phytases (myo-inositol hexakisphosphate 3-phosphorylase, EC 3.1.3.8) and 4-phytases (myo-inositol hexakisphosphate 6-phosphorylase, EC 3.1.3.26), which lead to the production of Ins(1,2,4,5,6)P5 and Ins(1,2,3,5,6)P5, respectively, from phytate. The main phytate degradation route elucidated in legumes, cereals, Saccharomyces cerevisiae and Pseudomonas, then, goes from the conversion of either of these two compounds to Ins(1,2,5,6)P4, Ins(1,2,6)P3 and Ins(1,2)P2 [PMID 12405789]. A minor route proceeds through the dephosphorylation of Ins(1,2,3,5,6)P5 to Ins(1,2,3,6)P4. This minor branch results from lesser activities from the same enzymes involved in the catalysis of the reaction of the main branch, rather than that of the activity of a different set of enzymes [PMID 12405789, 10879469].

Note on Inositol Phosphates: Inositol phosphates containing the (1,2,3)-trisphosphate cluster are iron-binding antioxidants [PMID 9034232], and Ins(1,2,3,6)P4 has a structure that is moderately effective in opening calcium channels [PMID 9160166, 8141257]. In addition, Ins(1,2,6)P3 has anti-inflammatory and antisecretory properties.
